fosbretabulin
Mus musculus, Comparative Toxicogenomics Database, MeSH C058728

Fosbretabulin results in decreased expression of mRNA:
- G6pc1, Pck1 (PMID 18434188)

Fosbretabulin results in decreased expression of protein modified form:
- Gsk3b (PMID 18434188)

Effects on cell and tissue processes:
- Chloroquine promotes the reaction [fosbretabulin results in decreased cellular metabolic process], in Bone and Bones, Cell Line, Tumor (PMID 28906492)
- fosbretabulin results in decreased cellular metabolic process, in Bone and Bones, Cell Line, Tumor (PMID 28906492)
- fosbretabulin results in increased glucose homeostasis, in Blood (PMID 18434188)
- [fosbretabulin results in increased glucose homeostasis] which results in decreased abundance of Blood Glucose, in Blood (PMID 18434188)
- fosbretabulin results in increased positive regulation of peroxisome proliferator activated receptor signaling pathway, in Myoblasts, Cell Line (PMID 18434188)
- fosbretabulin results in increased positive regulation of protein serine/threonine kinase activity, in Myoblasts, Cell Line (PMID 18434188)
- fosbretabulin results in increased positive regulation of protein serine/threonine kinase activity, in 3T3-L1 Cells (PMID 18434188)
- fosbretabulin results in increased positive regulation of protein serine/threonine kinase activity, in Liver (PMID 18434188)
- fosbretabulin affects regulation of ATP metabolic process, in Myoblasts, Cell Line (PMID 18434188)
- [fosbretabulin affects regulation of ATP metabolic process] which results in decreased abundance of Adenosine Triphosphate, in Myoblasts, Cell Line (PMID 18434188)
